Pathway figure: Signaling pathways
Paper: Proteomic Analysis of One-carbon Metabolism-related Marker in Liver of Rat Offspring. Young-Ah You, et al. Mol Cell Proteomics. 2015 Nov;14(11):2901-2909. PMC4638034, F3
Possible Homo sapiens genes, matched automatically to the figure's text: PC, MTHFD1, EGFR, BHMT, STAT3, DNMT1

Caption: Signaling pathways. The schematic was developed using Pathway Studio 9.0 following a database search in PubMed. Red-highlighted proteins were more highly expressed in the livers of offspring of the FR/Ad Lib group than the AdLib/AdLib group (p < 0.05). PC, pyruvate carboxylase, mitochondrial precursor; BHMT, betaine-homocysteine S-methyltransferase 1; AHCY, adenosylhomocysteinase; MTHFD1, methylenetetrahydrofolate dehydrogenase 1; EGFR, epidermal growth factor receptor; STAT3, signal transducers and activators of transcription 3; DNMT1, DNA methyltransferase 1.
